4-nonylphenol
Rodentia, Comparative Toxicogenomics Database, MeSH C041594

4-nonylphenol binds to protein:
- NR1I2 (PMID 15792627)

Effects on cell and tissue processes:
- 4-nonylphenol results in increased positive regulation of intracellular estrogen receptor signaling pathway, in Uterus (PMID 30192161)
